Cocaine (part 3 of 3)
Mus musculus, Comparative Toxicogenomics Database, MeSH D003042

- Cocaine results in increased phosphorylation of and results in increased activity of MAPK3 protein (PMID 16473939, 17596442, 20354174)
- Cocaine results in increased phosphorylation of and results in increased localization of MAPK3 protein (PMID 16339038)
- MAPK3 protein results in decreased susceptibility to Cocaine (PMID 16407894)
- N-(2-(3,4-Dichlorphenyl)ethyl)-N,N',N'-trimethyl-1,2-ethandiamin inhibits the reaction [Cocaine results in increased phosphorylation of and results in increased activity of MAPK3 protein] (PMID 20354174)
- SIGMAR1 mutant form inhibits the reaction [Cocaine results in increased phosphorylation of and results in increased activity of MAPK3 protein] (PMID 20354174)
- SL 327 inhibits the reaction [Cocaine results in increased phosphorylation of and results in increased activity of MAPK3 protein] (PMID 16473939)
- acetovanillone inhibits the reaction [Cocaine results in increased phosphorylation of and results in increased activity of MAPK8 protein] (PMID 20354174)
- AG 1879 inhibits the reaction [Cocaine results in increased phosphorylation of and results in increased activity of MAPK8 protein] (PMID 20354174)
- Cocaine results in increased phosphorylation of and results in increased activity of MAPK8 protein (PMID 20354174)
- N-(2-(3,4-Dichlorphenyl)ethyl)-N,N',N'-trimethyl-1,2-ethandiamin inhibits the reaction [Cocaine results in increased phosphorylation of and results in increased activity of MAPK8 protein] (PMID 20354174)
- SIGMAR1 mutant form inhibits the reaction [Cocaine results in increased phosphorylation of and results in increased activity of MAPK8 protein] (PMID 20354174)
- NACC1 protein affects the susceptibility to Cocaine (PMID 17945361)
- Cocaine results in increased phosphorylation of and results in increased expression of NCF1 protein (PMID 18952886)
- Cocaine results in increased activity of and affects the localization of NFE2L2 protein (PMID 30393195)
- PRKCD protein affects the reaction [Cocaine results in increased activity of and affects the localization of NFE2L2 protein] (PMID 30393195)
- rottlerin promotes the reaction [Cocaine results in increased activity of and affects the localization of NFE2L2 protein] (PMID 30393195)
- NOS1 protein affects the susceptibility to Cocaine (PMID 16698049)
- Cocaine promotes the reaction [NPAS2 protein binds to PER1 promoter] (PMID 23776671)
- Cocaine promotes the reaction [NPAS2 protein binds to PER2 promoter] (PMID 23776671)
- Cocaine promotes the reaction [NPAS2 protein binds to PER3 promoter] (PMID 23776671)
- NPAS2 affects the susceptibility to Cocaine (PMID 23776671)
- NR3C1 protein results in increased susceptibility to Cocaine (PMID 12805318)
- OPRM1 gene mutant form results in decreased susceptibility to Cocaine (PMID 16893609)
- OPRM1 mutant form results in decreased susceptibility to Cocaine (PMID 15664692)
- OPRM1 protein affects the susceptibility to Cocaine (PMID 10803207)
- PDYN protein affects the reaction [Cocaine results in increased activity of OPRM1 protein] (PMID 17532787)
- Cocaine affects the reaction [PTN affects the expression of PDIA3 protein modified form] (PMID 24096156)
- PDYN gene mutant form results in increased susceptibility to Cocaine (PMID 17532787)
- PDYN protein promotes the reaction [Cocaine results in increased abundance of Corticosterone] (PMID 17532787)
- RPS6KA3 gene mutant form inhibits the reaction [Cocaine results in increased expression of PDYN protein] (PMID 16339038)
- POMC results in increased susceptibility to Cocaine (PMID 18176854)
- Cocaine promotes the reaction [PPP1R1B protein results in increased abundance of Adrenocorticotropic Hormone] (PMID 10516482)
- Cocaine promotes the reaction [PPP1R1B protein results in increased abundance of Corticosterone] (PMID 10516482)
- N,N'-dicyclopentyl-2-methylsulfanyl-5-nitro-pyrimidine-4,6-diamine inhibits the reaction [Cocaine results in increased expression of PPP1R1B protein] (PMID 16710312)
- PPP1R1B affects the susceptibility to Cocaine (PMID 20682746)
- PPP1R1B gene mutant form results in increased susceptibility to Cocaine (PMID 10103106)
- PPP1R1B mutant form results in increased susceptibility to Cocaine (PMID 11268215)
- Resveratrol promotes the reaction [Cocaine results in increased phosphorylation of PPP1R1B protein] (PMID 23499958)
- Cocaine results in increased expression of and results in increased cleavage of PRKCD protein (PMID 30393195)
- acetovanillone inhibits the reaction [Cocaine results in increased phosphorylation of and results in increased activity of RELA protein] (PMID 20354174)
- AG 1879 inhibits the reaction [Cocaine results in increased phosphorylation of and results in increased activity of RELA protein] (PMID 20354174)
- Cocaine results in increased activity of and affects the localization of RELA protein (PMID 31059705)
- Cocaine results in increased phosphorylation of and results in increased activity of RELA protein (PMID 20354174)
- N-(2-(3,4-Dichlorphenyl)ethyl)-N,N',N'-trimethyl-1,2-ethandiamin inhibits the reaction [Cocaine results in increased phosphorylation of and results in increased activity of RELA protein] (PMID 20354174)
- SIGMAR1 mutant form inhibits the reaction [Cocaine results in increased phosphorylation of and results in increased activity of RELA protein] (PMID 20354174)
- Cocaine results in increased phosphorylation of and results in increased activity of RPS6KA5 protein (PMID 16339038)
- RPS6KA5 affects the susceptibility to Cocaine (PMID 16339038)
- SL 327 inhibits the reaction [Cocaine results in increased phosphorylation of and results in increased activity of RPS6KA5 protein] (PMID 16339038)
- Cocaine results in increased activity of and results in increased localization of SIGMAR1 protein (PMID 20354174)
- methyl-beta-cyclodextrin inhibits the reaction [Cocaine results in increased localization of SIGMAR1 protein] (PMID 20354174)
- SIGMAR1 gene mutant form results in decreased susceptibility to Cocaine (PMID 11006959)
- SIGMAR1 mRNA results in increased susceptibility to Cocaine (PMID 11426838)
- SLC17A8 protein affects the susceptibility to Cocaine (PMID 18278042)
- SLC18A2 protein affects the susceptibility to Cocaine (PMID 12716422)
- 2-(4-nitrophenyl)-4-(4-fluorophenyl)-5-(4-pyridinyl)-1H-imidazole inhibits the reaction [Cocaine results in increased expression of and results in increased phosphorylation of SLC6A2 protein] (PMID 25724654)
- SB 203580 inhibits the reaction [Cocaine results in increased expression of SLC6A2 protein] (PMID 25724654)
- SLC6A2 protein results in increased susceptibility to Cocaine (PMID 15911120)
- [Alcohols co-treated with Cocaine] results in increased activity of SLC6A3 protein (PMID 11165777)
- Cannabidiol inhibits the reaction [Cocaine results in increased expression of SLC6A3 mRNA] (PMID 33427014)
- SLC6A3 gene mutant form results in decreased susceptibility to Cocaine (PMID 22034972)
- SLC6A3 mutant form affects the reaction [Cocaine affects the abundance of and affects the uptake of Dopamine] (PMID 14691264)
- SLC6A3 mutant form affects the susceptibility to Cocaine (PMID 11320258)
- SLC6A3 protein affects the reaction [[Cocaine co-treated with Alcohols] results in increased uptake of Dopamine] (PMID 11165777)
- SLC6A3 protein affects the reaction [Cocaine results in increased uptake of Dopamine] (PMID 11165777)
- SLC6A3 protein affects the susceptibility to Cocaine (PMID 11312315, 12193195)
- SLC6A4 mutant form affects the susceptibility to Cocaine (PMID 11320258)
- alpha-cyano-(3,4-dihydroxy)-N-benzylcinnamide inhibits the reaction [Cocaine results in increased phosphorylation of STAT3 protein] (PMID 29673861)
- TNF protein affects the reaction [Cocaine results in increased phosphorylation of STAT3 protein] (PMID 29673861)
- SYN1 protein affects the reaction [Cocaine results in increased secretion of Dopamine] (PMID 16554471)
- SYN2 protein affects the reaction [Cocaine results in increased secretion of Dopamine] (PMID 16554471)
- SYN3 protein affects the reaction [Cocaine results in increased secretion of Dopamine] (PMID 16554471)
- Resveratrol promotes the reaction [Cocaine results in decreased phosphorylation of TH protein] (PMID 23499958)
- Cimetidine inhibits the reaction [Cocaine results in increased expression of TNF protein] (PMID 11856816)
- Metyrapone inhibits the reaction [Cocaine results in increased expression of TNF protein] (PMID 11856816)
- TNF protein affects the susceptibility to Cocaine (PMID 29673861)

Effects on cell and tissue processes:
- Cocaine deficiency affects adult behavior (PMID 27126842)
- Cocaine results in increased adult locomotory behavior (PMID 25724654, 27053203)
- SB 203580 inhibits the reaction [Cocaine results in increased adult locomotory behavior] (PMID 25724654)
- [SMARCA5 protein co-treated with BAZ1B protein] promotes the reaction [Cocaine results in increased adult locomotory behavior] (PMID 27053203)
- Cocaine results in increased apoptotic DNA fragmentation, in Neurons, Cells, Cultured (PMID 9166738)
- Cocaine results in increased apoptotic process, in Neurons, Cells, Cultured (PMID 9166738)
- Cocaine results in increased apoptotic process, in Heart (PMID 11368239)
- Cocaine results in increased apoptotic process, in Liver (PMID 11368239)
- Cycloheximide inhibits the reaction [Cocaine results in increased apoptotic process], in Neurons, Cells, Cultured (PMID 9166738)
- Cocaine results in increased autophagy, in Neurons, Cell Line, Tumor (PMID 31494168)
- Cocaine affects behavioral fear response, in Prefrontal Cortex (PMID 24358339)
- Cocaine affects behavioral fear response, in Hippocampus (PMID 24358339)
- Cannabidiol inhibits the reaction [Cocaine results in increased behavioral response to cocaine] (PMID 33427014)
- Cocaine results in increased behavioral response to cocaine (PMID 33427014, 35597300)
- [Cocaine results in increased behavioral response to cocaine] which results in increased locomotion involved in locomotory behavior (PMID 35597300)
- 2-(4-morpholinyl)-8-phenyl-4H-1-benzopyran-4-one inhibits the reaction [cyclohexyl carbamic acid 3'-carbamoylbiphenyl-3-yl ester inhibits the reaction [Cocaine results in increased cell death]], in Hippocampus, Cells, Cultured (PMID 25933444)
- AM 251 inhibits the reaction [cyclohexyl carbamic acid 3'-carbamoylbiphenyl-3-yl ester inhibits the reaction [Cocaine results in increased cell death]], in Hippocampus, Cells, Cultured (PMID 25933444)
- Cocaine results in increased cell death, in Myocytes, Cardiac (PMID 18952886)
- Cocaine results in increased cell death, in Hippocampus, Dentate Gyrus (PMID 25933444)
- Cocaine results in increased cell death, in CA1 Region, Hippocampal (PMID 25933444)
- Cocaine results in increased cell death, in Hippocampus, Cells, Cultured (PMID 25933444)
- CYBB mutant form inhibits the reaction [Cocaine results in increased cell death], in Myocytes, Cardiac (PMID 18952886)
- cyclohexyl carbamic acid 3'-carbamoylbiphenyl-3-yl ester inhibits the reaction [Cocaine results in increased cell death], in CA1 Region, Hippocampal (PMID 25933444)
- cyclohexyl carbamic acid 3'-carbamoylbiphenyl-3-yl ester inhibits the reaction [Cocaine results in increased cell death], in Hippocampus, Dentate Gyrus (PMID 25933444)
- cyclohexyl carbamic acid 3'-carbamoylbiphenyl-3-yl ester inhibits the reaction [Cocaine results in increased cell death], in Hippocampus, Cells, Cultured (PMID 25933444)
- Cocaine results in decreased cell population proliferation, in Lymphocytes (PMID 1452400)
- Cocaine results in increased conditioned place preference (PMID 26052038, 32095523)
- Cocaine affects DNA methylation, in Hippocampus, Pyramidal Cells (PMID 18382688)
- Cocaine results in decreased excitatory postsynaptic potential, in Brain (PMID 18216231)
- Sulpiride inhibits the reaction [Cocaine results in decreased excitatory postsynaptic potential], in Brain (PMID 18216231)
- Cocaine results in decreased glutathione biosynthetic process, in Liver (PMID 30393195)
- PRKCD protein affects the reaction [Cocaine results in decreased glutathione biosynthetic process], in Liver (PMID 30393195)
- rottlerin inhibits the reaction [Cocaine results in decreased glutathione biosynthetic process], in Liver (PMID 30393195)
- Cocaine affects histone H3-R2 methylation, in Prefrontal Cortex (PMID 27506785)
- Cocaine results in decreased inhibitory postsynaptic potential, in Brain, Neurons (PMID 11790512)
- Cocaine results in increased L-aspartate:2-oxoglutarate aminotransferase activity, in Liver (PMID 30393195)
- PRKCD protein affects the reaction [Cocaine results in increased L-aspartate:2-oxoglutarate aminotransferase activity], in Liver (PMID 30393195)
- rottlerin inhibits the reaction [Cocaine results in increased L-aspartate:2-oxoglutarate aminotransferase activity], in Liver (PMID 30393195)
- Cocaine results in increased lipid catabolic process, in Liver (PMID 30393195)
- Cocaine results in increased lipid catabolic process, in Testis (PMID 31059705)
- GPX1 protein inhibits the reaction [Cocaine results in increased lipid catabolic process], in Testis (PMID 31059705)
- PRKCD protein affects the reaction [Cocaine results in increased lipid catabolic process], in Liver (PMID 30393195)
- prolinedithiocarbamate inhibits the reaction [Cocaine results in increased lipid catabolic process], in Testis (PMID 31059705)
- rottlerin inhibits the reaction [Cocaine results in increased lipid catabolic process], in Liver (PMID 30393195)
- 1-naphthylacetylspermine inhibits the reaction [Cocaine results in increased locomotion involved in locomotory behavior], in Brain (PMID 28194001)
- 3-Pyridinecarboxylic acid, 1,4-dihydro-2,6-dimethyl-5-nitro-4-(2-(trifluoromethyl)phenyl)-, Methyl ester promotes the reaction [Cocaine results in increased locomotion involved in locomotory behavior], in Ventral Tegmental Area (PMID 28194001)
- Cocaine results in increased locomotion involved in locomotory behavior (PMID 28194001, 35597300)
- Nifedipine inhibits the reaction [Cocaine results in increased locomotion involved in locomotory behavior], in Ventral Tegmental Area (PMID 28194001)
- Cocaine results in increased locomotory behavior (PMID 17555897)
- Cocaine results in decreased macrophage activation, in Lymphocytes (PMID 1452400)
- Cocaine results in increased membrane lipid catabolic process, in Liver, Subcellular Fractions (PMID 2886651)
- Cocaine results in increased membrane lipid catabolic process, in Corpus Striatum (PMID 19822180)
- Cocaine results in increased membrane lipid catabolic process, in Prefrontal Cortex (PMID 19822180)
- Cocaine results in increased membrane lipid catabolic process, in Embryo, Mammalian (PMID 8059426)
- phenyl-N-tert-butylnitrone inhibits the reaction [Cocaine results in increased membrane lipid catabolic process], in Embryo, Mammalian (PMID 8059426)
- Vitamin E inhibits the reaction [Cocaine results in increased membrane lipid catabolic process], in Corpus Striatum (PMID 19822180)
- Vitamin E inhibits the reaction [Cocaine results in increased membrane lipid catabolic process], in Prefrontal Cortex (PMID 19822180)
- Cocaine affects mitochondrial calcium ion homeostasis, in Liver, Mitochondria, Liver (PMID 30027653)
- GPX1 affects the reaction [Cocaine affects mitochondrial calcium ion homeostasis], in Liver, Mitochondria, Liver (PMID 30027653)
- Cocaine results in increased negative regulation of glutathione peroxidase activity, in Liver (PMID 30027653)
- GPX1 affects the reaction [Cocaine results in increased negative regulation of glutathione peroxidase activity], in Liver (PMID 30027653)
- Cannabidiol analog inhibits the reaction [Cocaine results in increased neuronal signal transduction], in Prefrontal Cortex (PMID 32209479)
- Cannabidiol analog inhibits the reaction [Cocaine results in increased neuronal signal transduction], in Hippocampus (PMID 32209479)
- Cocaine results in increased neuronal signal transduction, in Prefrontal Cortex (PMID 32209479)
- Cocaine results in increased neuronal signal transduction, in Hippocampus (PMID 32209479)
- Cocaine results in increased positive regulation of cellular response to oxidative stress, in Liver (PMID 30027653)
- GPX1 affects the reaction [Cocaine results in increased positive regulation of cellular response to oxidative stress], in Liver (PMID 30027653)
- Cocaine deficiency results in increased positive regulation of feeding behavior (PMID 27126842)
- Cannabidiol inhibits the reaction [Cocaine results in increased positive regulation of glutamate secretion, neurotransmission], in Hippocampus, Synaptosomes (PMID 26283212)
- Cocaine results in increased positive regulation of glutamate secretion, neurotransmission, in Hippocampus, Synaptosomes (PMID 26283212)
- 2-(4-nitrophenyl)-4-(4-fluorophenyl)-5-(4-pyridinyl)-1H-imidazole inhibits the reaction [Cocaine results in increased positive regulation of norepinephrine uptake], in Prefrontal Cortex, Synaptosomes (PMID 25724654)
- Cocaine results in increased positive regulation of norepinephrine uptake, in Prefrontal Cortex, Synaptosomes (PMID 25724654)
- Cocaine results in increased positive regulation of norepinephrine uptake, in Nucleus Accumbens, Synaptosomes (PMID 25724654)
- SB 203580 inhibits the reaction [Cocaine results in increased positive regulation of norepinephrine uptake], in Prefrontal Cortex, Synaptosomes (PMID 25724654)
- SB 203580 inhibits the reaction [Cocaine results in increased positive regulation of norepinephrine uptake], in Nucleus Accumbens, Synaptosomes (PMID 25724654)
- Cocaine results in increased positive regulation of p38MAPK cascade (PMID 25724654)
- SB 203580 inhibits the reaction [Cocaine results in increased positive regulation of p38MAPK cascade], in Prefrontal Cortex, Synaptosomes (PMID 25724654)
- SB 203580 inhibits the reaction [Cocaine results in increased positive regulation of p38MAPK cascade], in Nucleus Accumbens, Synaptosomes (PMID 25724654)
- Cocaine results in increased positive regulation of superoxide dismutase activity, in Liver (PMID 30027653)
- GPX1 affects the reaction [Cocaine results in increased positive regulation of superoxide dismutase activity], in Liver (PMID 30027653)
- Cocaine results in increased protein import into nucleus, in Testis, Cell Nucleus (PMID 31059705)
- [Cocaine results in increased protein import into nucleus] which affects the localization of RELA protein, in Testis, Cell Nucleus (PMID 31059705)
- GPX1 protein inhibits the reaction [Cocaine results in increased protein import into nucleus], in Testis, Cell Nucleus (PMID 31059705)
- GPX1 protein inhibits the reaction [[Cocaine results in increased protein import into nucleus] which affects the localization of RELA protein], in Testis, Cell Nucleus (PMID 31059705)
- Cocaine results in increased protein oxidation, in Liver (PMID 30393195)
- PRKCD protein affects the reaction [Cocaine results in increased protein oxidation], in Liver (PMID 30393195)
- rottlerin inhibits the reaction [Cocaine results in increased protein oxidation], in Liver (PMID 30393195)
- Cocaine results in increased reactive oxygen species biosynthetic process, in Liver (PMID 30393195)
- Cocaine results in increased reactive oxygen species biosynthetic process, in Testis (PMID 31059705)
- GPX1 protein inhibits the reaction [Cocaine results in increased reactive oxygen species biosynthetic process], in Testis (PMID 31059705)
- PRKCD protein affects the reaction [Cocaine results in increased reactive oxygen species biosynthetic process], in Liver (PMID 30393195)
- prolinedithiocarbamate inhibits the reaction [Cocaine results in increased reactive oxygen species biosynthetic process], in Testis (PMID 31059705)
- rottlerin inhibits the reaction [Cocaine results in increased reactive oxygen species biosynthetic process], in Liver (PMID 30393195)
- Cocaine affects regulation of mitochondrial membrane potential, in Neurons, Cell Line, Tumor (PMID 31494168)
- Cocaine affects regulation of mitochondrial membrane potential, in Liver, Mitochondria, Liver (PMID 30027653)
- GPX1 affects the reaction [Cocaine affects regulation of mitochondrial membrane potential], in Liver, Mitochondria, Liver (PMID 30027653)
- Cocaine affects regulation of synaptic transmission, dopaminergic, in Neostriatum (PMID 23499958)
- Cocaine affects regulation of synaptic transmission, dopaminergic, in Brain (PMID 23499958)
- Resveratrol affects the reaction [Cocaine affects regulation of synaptic transmission, dopaminergic], in Neostriatum (PMID 23499958)
- Resveratrol affects the reaction [Cocaine affects regulation of synaptic transmission, dopaminergic], in Brain (PMID 23499958)
- Cocaine results in increased response to oxidative stress, in Myocytes, Cardiac (PMID 18952886)
- Cocaine results in increased response to oxidative stress, in Brain (PMID 19822180)
- Cocaine results in increased response to oxidative stress, in Embryo, Mammalian (PMID 8059426)
- phenyl-N-tert-butylnitrone inhibits the reaction [Cocaine results in increased response to oxidative stress], in Embryo, Mammalian (PMID 8059426)
- Vitamin E inhibits the reaction [Cocaine results in increased response to oxidative stress], in Brain (PMID 19822180)
- 3-Pyridinecarboxylic acid, 1,4-dihydro-2,6-dimethyl-5-nitro-4-(2-(trifluoromethyl)phenyl)-, Methyl ester promotes the reaction [Cocaine results in increased sensitization], in Ventral Tegmental Area (PMID 28194001)
- CACNA1D protein affects the reaction [Cocaine results in increased sensitization], in Ventral Tegmental Area (PMID 28194001)
- Cocaine results in increased sensitization (PMID 28194001)
- [Cocaine results in increased sensitization] which results in increased expression of GRIA1 protein, in Nucleus Accumbens (PMID 28194001)
- GRIA1 protein modified form affects the reaction [Cocaine results in increased sensitization], in Ventral Tegmental Area (PMID 28194001)
- Nifedipine inhibits the reaction [Cocaine results in increased sensitization], in Ventral Tegmental Area (PMID 28194001)
- Cocaine results in decreased testosterone biosynthetic process, in Serum (PMID 31059705)
- GPX1 protein inhibits the reaction [Cocaine results in decreased testosterone biosynthetic process], in Serum (PMID 31059705)
- prolinedithiocarbamate inhibits the reaction [Cocaine results in decreased testosterone biosynthetic process], in Serum (PMID 31059705)
- 2-oxothiazolidine-4-carboxylic acid inhibits the reaction [Cocaine results in increased vasodilation], in Embryo, Mammalian (PMID 8059426)
- Cocaine results in increased vasodilation, in Embryo, Mammalian (PMID 8059426)
- phenyl-N-tert-butylnitrone inhibits the reaction [Cocaine results in increased vasodilation], in Embryo, Mammalian (PMID 8059426)
